Relations of Homo sapiens ST8SIA5 in Comparative Toxicogenomics Database, through Pathway Commons

ST8SIA5 is affected by Arsenic [PMID 25304211]; Delta(9)-tetrahydrocannabinol [PMID 29691375]; Resveratrol [PMID 23557933]; S-(1,2-dichlorovinyl)-L-cysteine [PMID 35811015]; acrylamide [PMID 32763439]; alpha phellandrene [PMID 25075043]; arsenite(3-) [PMID 23974009]; benzo[a]pyrene [PMID 15894712, 21871943, 27901495]; butanal [PMID 26079696]; doxorubicin [PMID 29803840]; lead(0) [PMID 31636367]; lipopolysaccharide [PMID 35811015]; propanal [PMID 26079696]; sunitinib [PMID 31533062]; valproic acid [PMID 21427059, 25979313, 28001369].